flagellar hook-associated protein 1
KEGG ortholog K02396
Symbol: flgK

[Pathways]
Flagellar assembly (map02040)

[Functional classification]
KEGG Orthology (KO) > Brite Hierarchies > Protein families: signaling and cellular processes > Bacterial motility proteins
Bacterial motility proteins > Flagellar system > Flagellar assembly proteins > Rod and hook

[Genes in model organisms]
Escherichia coli K-12 MG1655: flgK
Bacillus subtilis subsp. subtilis 168: flgK
Pseudomonas aeruginosa PAO1: flgK

[Cross-references]
COG: COG1256

[References]
Homma M et al. Flagellar hook and hook-associated proteins of Salmonella typhimurium and their relationship to other axial components of the flagellum. J Mol Biol 213:819-32 (1990) PMID:2193164
